Desvenlafaxine Drug Metabolism Action Pathway (SMP0144073)

Organism: Homo sapiens
Category: Metabolite Pathway / Drug Action

Compounds and other labels in the diagram:
Desvenlafaxine